MNXR149831: acetyl-CoA:polysialic-acid O-acetyltransferase

Reaction: acetyl-CoA + alpha-2,8-Linked polymer of sialic acid = CoA + Polysialic acid acetylated at O-9
Mass and charge balanced.
EC numbers: 2.3.1.136 (polysialic-acid O-acetyltransferase)

The same reaction in each source database:
- KEGG R07249 (acetyl-CoA:polysialic-acid O-acetyltransferase): Acetyl-CoA + alpha-2,8-Linked polymer of sialic acid <=> CoA + Polysialic acid acetylated at O-9
